Tetrahydrofolate interconversion in Streptococcus pyogenes serotype M6 (strain ATCC BAA-946 / MGAS10394)

Class: One-carbon metabolism

Member: Formate--tetrahydrofolate ligase 1, gene fhs1 (M6_Spy0916), UniProt Q5XC12, EC 6.3.4.3
  (6S)-5,6,7,8-tetrahydrofolate + formate + ATP = (6R)-10-formyltetrahydrofolate + ADP + phosphate [RHEA:20221]
Member: Formate--tetrahydrofolate ligase 2, gene fhs2 (M6_Spy1771), UniProt Q5X9K7, EC 6.3.4.3
  (6S)-5,6,7,8-tetrahydrofolate + formate + ATP = (6R)-10-formyltetrahydrofolate + ADP + phosphate [RHEA:20221]
  Evidence for the pathway: by sequence model
Member: Bifunctional protein FolD, gene folD (M6_Spy1254), UniProt Q5XB24, EC 1.5.1.5, 3.5.4.9
  (6R)-5,10-methylene-5,6,7,8-tetrahydrofolate + NADP(+) = (6R)-5,10-methenyltetrahydrofolate + NADPH [RHEA:22812]
  (6R)-5,10-methenyltetrahydrofolate + H2O = (6R)-10-formyltetrahydrofolate + H(+) [RHEA:23700]
  Evidence for the pathway: by sequence model
Member: Serine hydroxymethyltransferase, gene glyA (M6_Spy0863), UniProt Q5XC65, EC 2.1.2.1
  (6R)-5,10-methylene-5,6,7,8-tetrahydrofolate + glycine + H2O = (6S)-5,6,7,8-tetrahydrofolate + L-serine [RHEA:15481]
  Cofactors: pyridoxal 5'-phosphate
  Location: Cytoplasm
  Evidence for the pathway: by sequence model
